A compound

Properties
* Formula: C10H16O3
* Exact mass: 184.1099
* Mol weight: 184.23

Reactions
* 6-Oxocineole + Oxygen + NADPH + H+ <=> this compound + NADP+ + H2O (R02995, EC 1.14.13.51)
* this compound <=> 4,5-Dihydro-5,5-dimethyl-4-(3-oxobutyl)furan-2(3H)-one (R04578)

Pathways
* Monoterpenoid biosynthesis (map00902)
* Biosynthesis of secondary metabolites (map01110)

This compound is 1,6,6-Trimethyl-2,7-dioxabicyclo[3.2.2]nonan-3-one.
KEGG compound C04718

Cross-references
* PubChem: 7290
* ChEBI: 29064
* NIKKAJI: J2.376.607H
